# ethanolamine ammonia-lyase (acetaldehyde-forming)
KEGG reaction R00749

Equation
Ethanolamine <=> Acetaldehyde + Ammonia

Compounds
  Ammonia (C00014, NH3)
  Acetaldehyde (C00084, C2H4O)
  Ethanolamine (C00189, C2H7NO)

Substrate-product pairs
  Acetaldehyde / Ethanolamine (RC00370)

Pathways
  Glycerophospholipid metabolism (map00564)
  Metabolic pathways (map01100)

Enzymes
  ethanolamine ammonia-lyase (EC 4.3.1.7)

Orthologs
  ethanolamine ammonia-lyase large subunit (eutB, K03735): E. coli eutB
  ethanolamine ammonia-lyase small subunit (eutC, K03736): E. coli eutC
  ethanolamine utilization protein EutA (eutA, K04019): E. coli eutA

Cross-references
  RHEA: 15316
